Pathway figure: Therapeutic targeting of microenvironmental interactions in leukemia: mechanisms and approaches
Paper: Therapeutic targeting of microenvironmental interactions in leukemia: mechanisms and approaches. Marina Konopleva, et al. Drug Resist Updat. ;12(0):103-113. PMC3640296, Figure 3
Possible Homo sapiens genes, matched automatically to the figure's text: CTNNB1, STAT3, MTOR, ILK, CXCR4, IGF1

Caption: In the BM microenvironment, a complex network of cells, ECM, and secreted molecules work in concert to regulate the normal and leukemic stem cells. Cytokine and chemokine signaling and integrin ligation can activate the PI3K/Akt pathway which regulates several downstream components that are involved in regulation of the normal and leukemic stem cells survival and proliferation. The novel therapeutic agents indicated in the Figure, which target the leukemic cells in their surrounding microenvironment, or interactions between leukemic cells and BM stromal cells, have been shown to destroy LSC without adversely affecting normal stem cell self-renewal.
